EC 2.7.7.65: diguanylate cyclase (BRENDA) (part 5 of 6)

Protein in Rhodococcus ruber: studied in [Kuang 2019]
Natural substrates and products in Rhodococcus ruber: 2 GTP -> 2 diphosphate + cyclic di-3',5'-guanylate [Kuang 2019]
Metals and ions in Rhodococcus ruber: poor activating effects by Mg2+, K+, and Na+ at 1-10 mM [Kuang 2019]
Inhibitors (-) in Rhodococcus ruber: Ca2+ (8% inhibitin at 10 mM) [Kuang 2019]; Co2+ (60% inhibitin at 10 mM) [Kuang 2019]; Fe2+ (19% inhibitin at 10 mM) [Kuang 2019]; Mn2+ (18% inhibitin at 10 mM) [Kuang 2019]; Ni2+ (6.5% inhibitin at 10 mM) [Kuang 2019]; Zn2+ (45% inhibitin at 10 mM) [Kuang 2019]
KM in Rhodococcus ruber: 0.0098 mM for GTP (pH 8.0, 47°C, recombinant detagged enzyme) [Kuang 2019]
kcat in Rhodococcus ruber: 1.3 s-1 for GTP (pH 8.0, 47°C, recombinant detagged enzyme) [Kuang 2019]
kcat/KM in Rhodococcus ruber: 132.65 mM-1 s-1 for GTP (pH 8.0, 47°C, recombinant detagged enzyme) [Kuang 2019]
Function in Rhodococcus ruber: structure model of GST-DGC by the threading method, overview [Kuang 2019]; physiological function (diguanylate cyclases (DGCs) are responsible for the synthesis of second messenger cyclic di-guanosine monophosphate (c-di-GMP), which are involved in various physiological activities of bacterial species. DGC catalyzes the reaction of cyclic di-guanosine monophosphate (c-di-GMP) synthesis using guanosine triphosphate (GTP) as substrate. c-di-GMP is one of the potent regulator molecules, which is involved in many bacterial cellular functions, such as virulence, motility, bioluminescence, cellulose biosynthesis, adhesion, secretion, community behavior, biofilm formation, and cell differentiation) [Kuang 2019]
Localisation in Rhodococcus ruber: membrane (membrane topology with 6 transmembrane segments and 6 cytoplasmic loops, overview) [Kuang 2019]
Subunits in Rhodococcus ruber: octamer (8 * 71900, recombinant GST-tagged enzyme, SDS- and native PAGE, and LC-MS/MS, 8 * 73000, about, sequence calculation) [Kuang 2019]
Molecular weight in Rhodococcus ruber: 565000 Da (about, native PAGE and LC-MS/MS, recombinant GST-tagged enzyme) [Kuang 2019]
pH optimum in Rhodococcus ruber: 8 [Kuang 2019]
Temperature optimum in Rhodococcus ruber: 47 °C [Kuang 2019]
pH stability in Rhodococcus ruber: 4-9 (purified recombinant enzyme, stable at) [Kuang 2019]
Thermal stability in Rhodococcus ruber: 45 °C (purified recombinant enzyme, half-life is more than 25 h) [Kuang 2019]; 87 °C (purified recombinant enzyme, 1 h, 94% activity remaining) [Kuang 2019]
Organic solvents in Rhodococcus ruber: cyclohexane (at 10% v/v, 97.4% activity remains after 10 min, pH 8.0, 47°C, recombinant enzyme, docking reveals hydrophobic interaction of cyclohexane with amino residues Leu635 and Pro648) [Kuang 2019]; n-hexane (at 10% v/v, 95.3% activity remains after 10 min, pH 8.0, 47°C, recombinant enzyme, docking reveals hydrophobic interaction of nhexane with amino residue Tyr546) [Kuang 2019]; toluene (at 10% v/v, 95.6% activity remains after 10 min, pH 8.0, 47°C, recombinant enzyme, docking reveals hydrophobic interaction of toluene with amino residues Leu635 and Phe645) [Kuang 2019]
Cloning in Rhodococcus ruber: recombinant expression of GST-tagged enzyme in Escherichia coli strain BL21(DE3) [Kuang 2019]
Purification in Rhodococcus ruber: recombinant GST-tagged enzyme from Escherichia coli strain BL21(DE3) by glutathione affinity chromatography, the tag is cleaved off by PreScission protease [Kuang 2019]
Names used in Rhodococcus ruber: DGC [Kuang 2019]; diguanylate kinase [Kuang 2019]

Protein in Clostridioides difficile: studied in [Dahlstrom 2017]; A0A170Y3L9 (Peptoclostridium difficile or Clostridium difficile) [Cho 2020]
Natural substrates and products in Clostridioides difficile: 2 GTP -> 2 diphosphate + cyclic di-3',5'-guanylate [Dahlstrom 2017, Cho 2020]
Substrates and products in Clostridioides difficile: analysis of the DGC specificity, overview [Dahlstrom 2017]; 2 GTP -> 2 diphosphate + cyclic di-3',5'-guanylate (the enzyme uses its GGDEF domain for catalysis. The GGDEF signature domain forms part of the active site A-site where GTP is bound (one molecule of GTP substrate per monomer)) [Cho 2020]
Inhibitors (-) in Clostridioides difficile: 2',3'-O-[4-(dihydroxyiminio)-2,6-dinitrocyclohexa-2,5-diene-1,1-diyl]guanosine 5'-triphosphate [Cho 2020]; 2'-O-[2-(methylamino)benzoyl]guanosine 5'-(gammaS)triphosphate [Cho 2020]; 2'-O-[2-(methylamino)benzoyl]guanosine 5'-triphosphate [Cho 2020]; 2-hydroxy-5-[(E)-[4-[(pyridin-2-yl)sulfamoyl]phenyl]diazenyl]benzoic acid [Cho 2020]; 3-O-alpha-L-rhamnopyranosyl-(1->2)-beta-D-galactopyranosyl-(1->2)-beta-D-glucuronopyranosyl soyasapogenol B 22-O-alpha-D-glucopyranoside [Cho 2020]; 4-(2,5-dimethylphenoxy)-N-(4-morpholin-4-ylphenyl)butanamide [Cho 2020]; 4-chloro-3-nitro-N'-[(E)-(2,3,4-trihydroxyphenyl)methylidene]benzene-1-sulfonohydrazide [Cho 2020]; 9-(3-[4-[(2-amino-6-chloro-9H-purin-9-yl)methyl]-1H-1,2,3-triazol-1-yl]propyl)-6-chloro-9H-purin-2-amine [Cho 2020]; cyclic di-3',5'-(2'-fluoroguanylate) [Cho 2020]; cyclic di-3',5'-inosinylic acid [Cho 2020]; ebselen [Cho 2020]; eprosartan [Cho 2020]; screenings for chemicals capable of inhibiting the c-di-GMP synthesis activity of DGCs have been performed in order to inhibit bacterial biofilm formation. 2',3'-O-(2,4,6-trinitrophenyl) (TNP)- and 2' (3')-O-(N-methylanthraniloyl) (MANT)-substituted nucleotides are potent inhibitors of guanylyl and adenylyl cyclases [Cho 2020]; N'-((1E)-(4-ethoxy-3-[(8-oxo-1,5,6,8-tetrahydro-2H-1,5-methanopyrido[1,2-a][1,5]diazocin-3(4H)-yl)methylphenyl)methylene)]-3,4,5-trihydroxybenzohydrazide (LP3134) [Cho 2020]; N'-[(E)-(3,4-dihydroxyphenyl)methylidene]-4-methyl-3-nitrobenzene-1-sulfonohydrazide [Cho 2020]; N-(4-anilinophenyl)benzamide [Cho 2020]; [2- oxo-2-(2-oxopyrrolidin-1-yl)ethyl] 1,3-benzothiazole-6-carboxylate [Cho 2020]
Function in Clostridioides difficile: metabolism (cyclic diguanylate (c-di-GMP) is a near universal signaling molecule produced by diguanylate cyclases that can direct a variety of bacterial behaviors. Effectors, e.g. LapD, can sense the c-di-GMP signal from a specific DGC. Relationship between DGC-effector contact and catalysis. Dynamics of a signaling complex, distinguishing interaction versus signaling, and relationship between local and global signaling, overview. Modeling) [Dahlstrom 2017]; DGCs operate as dimers, using their GGDEF domains to produce c-di-GMP. In addition to GGDEF, active cyclases have also been found that make use of GGEEF, AGDEF, and GGDEM motifs [Dahlstrom 2017]; malfunction (enzyme inhibition by inhibitors causes inhibition of biofilm formation of the organism) [Cho 2020]; physiological function (the primary signaling molecule promoting bacterial biofilm formation is the universal second messenger cyclic di-GMP. This dinucleotide predominantly controls the gene expression of motility, adhesins, and capsule production to coordinate biofilm formation. Cyclic di-GMP is synthesized by diguanylate cyclases (DGCs) that have a GGDEF domain and is degraded by phosphodiesterases (PDEs) containing either an EAL or an HD-GYP domain. The enzyme is important for the organism's biofilm formation ability, which plays a pivotal role in the virulence) [Cho 2020]
Names used in Clostridioides difficile: DGC [Dahlstrom 2017, Cho 2020]; Dgc1 [Dahlstrom 2017]

Protein in Leptospira interrogans serogroup Icterohaemorrhagiae serovar copenhageni Fiocruz L1-130: LIC_13137 (Q72MQ6) [da Costa Vasconcelos 2017]
Natural substrates and products in Leptospira interrogans serogroup Icterohaemorrhagiae serovar copenhageni Fiocruz L1-130: 2 GTP -> 2 diphosphate + cyclic di-3',5'-guanylate [da Costa Vasconcelos 2017]
Metals and ions in Leptospira interrogans serogroup Icterohaemorrhagiae serovar copenhageni Fiocruz L1-130: Mg2+ (required) [da Costa Vasconcelos 2017]
Activators (+) in Leptospira interrogans serogroup Icterohaemorrhagiae serovar copenhageni Fiocruz L1-130: cAMP (required, Lcd1 DGC activity is negligible in the absence of cAMP and is significantly enhanced in its presence. The GAF domain binds specifically cAMP and has an important role in the regulation of the DGC activity of the GGDEF domain. cAMP binding site and specificity, overview) [da Costa Vasconcelos 2017]
kcat in Leptospira interrogans serogroup Icterohaemorrhagiae serovar copenhageni Fiocruz L1-130: 0.13 s-1 for GTP (in presence of cAMP, pH 8.0, 30°C) [da Costa Vasconcelos 2017]
Function in Leptospira interrogans serogroup Icterohaemorrhagiae serovar copenhageni Fiocruz L1-130: evolution (close LIC13137 orthologues, with more than 23% identity, are exclusively found in pathogenic species of the Leptospira genus) [da Costa Vasconcelos 2017]; enzyme Lcd1 has an N-terminal cGMP-specific phosphodiesterase domain, an adenylyl cyclase domain, a FhlA (GAF) domain, and a C-terminal GGDEF domain. The GAF domain regulates the DGC activity of Lcd1. The GAF domain binds specifically cAMP and has animportant role in the regulation of the DGC activity of the GGDEF domain. Lcd1 DGC activity is negligible in the absence of cAMP and is significantly enhanced in its presence. Structure comparison, overview [da Costa Vasconcelos 2017]; physiological function (enzyme Lcd1 is a potential node for the integration of cAMP and c-di-GMP signaling in Leptospira interrogans) [da Costa Vasconcelos 2017]
Subunits in Leptospira interrogans serogroup Icterohaemorrhagiae serovar copenhageni Fiocruz L1-130: dimer (2 * 37600, apoform Lcd1GAF domain, SDS-PAGE, 2 * 37700, Lcd1GAF domain in complex with cAMP, SDS-PAGE) [da Costa Vasconcelos 2017]; enzyme Lcd1 has an N-terminal cGMP-specific phosphodiesterase domain, an adenylyl cyclase domain, a FhlA (GAF) domain, and a C-terminal GGDEF domain. The N-terminal GAF domain comprises residues 28-165 and the C-terminal GGDEF domain residues 178-326, with a predicted linker (residues 166-177) between them. The full-length Lcd1 and its GAF domain form dimers in solution. The dimer interface involves 48 residues, mainly from alpha1 and alpha6. The dimerization interface involves many hydrogen bonds. On their own, these intermolecular H-bonds can be replaced with protein-solvent hydrogen bonds with little energetic penalty if it is not for additional intersubunit interactions involving hydrophobic and aromatic residues I11, Y14, L25, V152, F160, I162, H167, and Y171. In the full-length protein, the C-terminus of the GAF domain is linked to the N-terminus of the GGDEF domain. In the Lcd1GAF-cAMP dimer, the two C-terminal alpha6 helices are pointing in the same direction, and the Calpha atoms of the C-terminal T174 residues are separated by only 6.4 A [da Costa Vasconcelos 2017]
pH optimum in Leptospira interrogans serogroup Icterohaemorrhagiae serovar copenhageni Fiocruz L1-130: 8 (assay at) [da Costa Vasconcelos 2017]
Temperature optimum in Leptospira interrogans serogroup Icterohaemorrhagiae serovar copenhageni Fiocruz L1-130: 30 °C (assay at) [da Costa Vasconcelos 2017]
Thermal stability in Leptospira interrogans serogroup Icterohaemorrhagiae serovar copenhageni Fiocruz L1-130: the addition of cAMP increases the thermal stability of Lcd1GAF_1-180 by 7°C, while cGMP and c-di-GMP do not significantly alter the protein's thermal stability [da Costa Vasconcelos 2017]; 52 °C (Tm of apo-Lcd1GAF domain and of c-di-GMP-bound Lcd1GAF domain) [da Costa Vasconcelos 2017]; 52.5 °C (Tm of cGMP-bound Lcd1GAF domain) [da Costa Vasconcelos 2017]; 59 °C (Tm of cAMP-bound Lcd1GAF domain) [da Costa Vasconcelos 2017]
Crystal structure in Leptospira interrogans serogroup Icterohaemorrhagiae serovar copenhageni Fiocruz L1-130: purified Lcd1GAF domain in complex with cAMP, sitting drop method, mixing 0.0015 ml of 8 mg/ml protein with 4 mM of cAMP and 0.0015 ml of 0.2 M sodium citrate and 20% w/v PEG 3350, 2-4 weeks at 18°C, X-ray diffraction structure determination and analysis at 2.15 A resolution, modelling [da Costa Vasconcelos 2017]
Cloning in Leptospira interrogans serogroup Icterohaemorrhagiae serovar copenhageni Fiocruz L1-130: cloning and expression of gene LIC13137 (Lcd1), gene fragment LIC13137GAF1-175 (Lcd1GAF), and gene fragment LIC13137GAF1-180 as His-tagged proteins in Escherichia coli strain BL21(DE3)RP [da Costa Vasconcelos 2017]
Purification in Leptospira interrogans serogroup Icterohaemorrhagiae serovar copenhageni Fiocruz L1-130: recombinant His-tagged Lcd1, His-tagged Lcd1GAF domain, and His-tagged Lcd1GAF1-180 domain fragment from Escherichia coli strain BL21(DE3)RP by nickel affinity chromatography and gel filtration [da Costa Vasconcelos 2017]
Names used in Leptospira interrogans serogroup Icterohaemorrhagiae serovar copenhageni Fiocruz L1-130: cAMP-dependent diguanylate cyclase [da Costa Vasconcelos 2017]; cGMP-specific phosphodiesterase (UniProt) [da Costa Vasconcelos 2017]; DGC [da Costa Vasconcelos 2017]; Lcd1 [da Costa Vasconcelos 2017]; LIC13137 [da Costa Vasconcelos 2017]; LIC_13137 [da Costa Vasconcelos 2017]

Protein in Salmonella enterica subsp. enterica serovar Typhimurium: dgcQ (Q8ZNT5) [Cho 2020]
Natural substrates and products in Salmonella enterica subsp. enterica serovar Typhimurium: 2 GTP -> 2 diphosphate + cyclic di-3',5'-guanylate [Cho 2020]
Substrates and products in Salmonella enterica subsp. enterica serovar Typhimurium: 2 GTP -> 2 diphosphate + cyclic di-3',5'-guanylate (the enzyme uses its GGDEF domain for catalysis. The GGDEF signature domain forms part of the active site A-site where GTP is bound (one molecule of GTP substrate per monomer)) [Cho 2020]
Inhibitors (-) in Salmonella enterica subsp. enterica serovar Typhimurium: 2',3'-O-[4-(dihydroxyiminio)-2,6-dinitrocyclohexa-2,5-diene-1,1-diyl]guanosine 5'-triphosphate [Cho 2020]; 2'-O-[2-(methylamino)benzoyl]guanosine 5'-(gammaS)triphosphate [Cho 2020]; 2'-O-[2-(methylamino)benzoyl]guanosine 5'-triphosphate [Cho 2020]; 2-hydroxy-5-[(E)-[4-[(pyridin-2-yl)sulfamoyl]phenyl]diazenyl]benzoic acid [Cho 2020]; 3-O-alpha-L-rhamnopyranosyl-(1->2)-beta-D-galactopyranosyl-(1->2)-beta-D-glucuronopyranosyl soyasapogenol B 22-O-alpha-D-glucopyranoside [Cho 2020]; 4-(2,5-dimethylphenoxy)-N-(4-morpholin-4-ylphenyl)butanamide [Cho 2020]; 4-chloro-3-nitro-N'-[(E)-(2,3,4-trihydroxyphenyl)methylidene]benzene-1-sulfonohydrazide [Cho 2020]; 9-(3-[4-[(2-amino-6-chloro-9H-purin-9-yl)methyl]-1H-1,2,3-triazol-1-yl]propyl)-6-chloro-9H-purin-2-amine [Cho 2020]; cyclic di-3',5'-(2'-fluoroguanylate) [Cho 2020]; cyclic di-3',5'-inosinylic acid [Cho 2020]; ebselen [Cho 2020]; eprosartan [Cho 2020]; screenings for chemicals capable of inhibiting the c-di-GMP synthesis activity of DGCs have been performed in order to inhibit bacterial biofilm formation. 2',3'-O-(2,4,6-trinitrophenyl) (TNP)- and 2' (3')-O-(N-methylanthraniloyl) (MANT)-substituted nucleotides are potent inhibitors of guanylyl and adenylyl cyclases [Cho 2020]; N'-((1E)-(4-ethoxy-3-[(8-oxo-1,5,6,8-tetrahydro-2H-1,5-methanopyrido[1,2-a][1,5]diazocin-3(4H)-yl)methylphenyl)methylene)]-3,4,5-trihydroxybenzohydrazide (LP3134) [Cho 2020]; N'-[(E)-(3,4-dihydroxyphenyl)methylidene]-4-methyl-3-nitrobenzene-1-sulfonohydrazide [Cho 2020]; N-(4-anilinophenyl)benzamide [Cho 2020]; [2- oxo-2-(2-oxopyrrolidin-1-yl)ethyl] 1,3-benzothiazole-6-carboxylate [Cho 2020]
Function in Salmonella enterica subsp. enterica serovar Typhimurium: malfunction (enzyme inhibition by inhibitors causes inhibition of biofilm formation of the organism) [Cho 2020]; physiological function (the primary signaling molecule promoting bacterial biofilm formation is the universal second messenger cyclic di-GMP. This dinucleotide predominantly controls the gene expression of motility, adhesins, and capsule production to coordinate biofilm formation. Cyclic di-GMP is synthesized by diguanylate cyclases (DGCs) that have a GGDEF domain and is degraded by phosphodiesterases (PDEs) containing either an EAL or an HD-GYP domain. The enzyme is important for the organism's biofilm formation ability, which plays a pivotal role in the virulence) [Cho 2020]
Names used in Salmonella enterica subsp. enterica serovar Typhimurium: DGC [Cho 2020]

Protein in Xanthomonas citri pv. citri: Q8PPS5 [Oliveira 2015]
Substrates and products in Xanthomonas citri pv. citri: 2 GTP -> 2 diphosphate + cyclic di-3',5'-guanylate [Oliveira 2015]; sequential random binding model of two identical substrates binding to two equivalent GGDEF domains that come together to form a symmetrical active site [Oliveira 2015]
Metals and ions in Xanthomonas citri pv. citri: Mg2+ (or Mn2+, strictly required) [Oliveira 2015]; Mn2+ (or Mg2+, strictly required) [Oliveira 2015]
Inhibitors (-) in Xanthomonas citri pv. citri: not inhibitory: cyclic di-GMP [Oliveira 2015]
KM in Xanthomonas citri pv. citri: 0.038 mM for GTP (mutant K759A, Michaelis-Menten model, pH 8.0, 30°C) [Oliveira 2015]; 0.061 mM for GTP (Michaelis-Menten model, pH 8.0, 30°C) [Oliveira 2015]
kcat in Xanthomonas citri pv. citri: 0.014 s-1 for GTP (mutant K759A, Michaelis-Menten model, pH 8.0, 30°C) [Oliveira 2015]; 1.2 s-1 for GTP (wild-type, Michaelis-Menten model, pH 8.0, 30°C) [Oliveira 2015]
Function in Xanthomonas citri pv. citri: physiological function (protein has in vivo and in vitro diguanylate cyclase activity that leads to the production of cyclic di-GMP. Protein XAC0610 plays a role in the regulation of Xanthomonas citri motility and resistance to H2O2. XAC0610 is not subject to allosteric product inhibition. Instead, steady-state kinetics reveal a positive cooperative effect of the GTP substrate with a dissociation constant for the binding of the first GTP molecule (K1) approximately 5 times greater than the dissociation constant for the binding of the second GTP molecule (K2). The N-terminal GAF and PAS domains are required for high levels of XAC0610 diguanylate cyclase activity) [Oliveira 2015]
Variants in Xanthomonas citri pv. citri: K759A (mutagenesis of a conserved lysine residue, results in a severe reduction in dihuanylate cyclase activity, kcat value is almost 100fold lower than that of the wild-type protein while the K1 and K2 values do not change very much) [Oliveira 2015]
Subunits in Xanthomonas citri pv. citri: at micromolar concentrations, the protein exists predominantly as a dimeric species [Oliveira 2015]; multimer (x * 94500, calculated) [Oliveira 2015]
Molecular weight in Xanthomonas citri pv. citri: 94500 Da [Oliveira 2015]; 360000 Da (gel filtration) [Oliveira 2015]
pH optimum in Xanthomonas citri pv. citri: 8-8.5 [Oliveira 2015]
Names used in Xanthomonas citri pv. citri: XAC0610 [Oliveira 2015]

Protein in Bordetella pertussis: BP3507 (Q7VTL8) [Wan 2017]
Natural substrates and products in Bordetella pertussis: 2 GTP -> 2 diphosphate + cyclic di-3',5'-guanylate [Wan 2017]
Function in Bordetella pertussis: malfunction (BpeGReg266 (residues 1-266) and BpeGReg296 (residues 1-296), which only contain the globin and middle domains, can inhibit bacterial motility. The distal residues of the globin domain affect diguanylate cyclase activity, Bpe-GReg may interact with other c-di-GMP-metabolizing proteins to form mixed signaling teams) [Wan 2017]; the enzyme's diguanylate cyclase activity requires an intact globin domain. In the distal heme pocket of the globin domain, residues Phe42, Tyr43, Ser68, and Met69 are required to maintain full diguanylatecyclase activity. The highly conserved amino acids His225 and Lys226 in the middle domain of BpeGReg are essential to diguanylate cyclase activity. Bpe-GReg may interact with other c-di-GMP-metabolizing proteins to form mixed signaling teams [Wan 2017]
Variants in Bordetella pertussis: F42A (site-directed mutagenesis) [Wan 2017]; K226A (site-directed mutagenesis, biofilm formation of the mutant is inhibited) [Wan 2017]; M69A (site-directed mutagenesis) [Wan 2017]; generation of truncated enzyme mutants BpeGReg1-155, BpeGReg1-266, BpeGReg1-296, BpeGReg156-475, BpeGReg267-475, and BpeGReg297-475 [Wan 2017]; S68A (site-directed mutagenesis, biofilm formation of the mutant is inhibited) [Wan 2017]; Y43A (site-directed mutagenesis, biofilm formation of the mutant is partially inhibited, and cell motility is inhibited) [Wan 2017]
Cloning in Bordetella pertussis: gene BP3507, recombinant expression of His6-tagged wild-type enzyme and truncated mutants BpeGReg155, BpeGReg266, and BpeGReg296 in Escherichia coli strain TOP10, recombinant expression of BpeGReg point mutants in Salmonella typhimurium strain ATCC 14028 [Wan 2017]
Purification in Bordetella pertussis: recombinant His6-tagged wild-type enzyme and truncated mutants BpeGReg155, BpeGReg266, and BpeGReg296 from Escherichia coli strain TOP10 by cobalt affinity chromatography [Wan 2017]
Names used in Bordetella pertussis: BP3507 [Wan 2017]; Bpe-GReg [Wan 2017]; DosC [Wan 2017]; GCDC [Wan 2017]; globin-coupled diguanylate cyclase [Wan 2017]; heme-based globin-coupled diguanylate cyclase [Wan 2017]

Protein in Desulfotalea psychrophila: DP0201 (Q6ARU5) [Sawai 2010]
Natural substrates and products in Desulfotalea psychrophila: GTP -> diphosphate + cyclic di-3',5'-guanylate [Sawai 2010]
Cofactors in Desulfotalea psychrophila: heme [Sawai 2010]
Activators (+) in Desulfotalea psychrophila: O2 [Sawai 2010]
Subunits in Desulfotalea psychrophila: homotetramer (4 * 42000) [Sawai 2010]
Molecular weight in Desulfotalea psychrophila: 42000 Da (monomer) [Sawai 2010]; 170000 Da (determined by Blue-Native PAGE, homotetramer) [Sawai 2010]
pH optimum in Desulfotalea psychrophila: 8 (activity assay) [Sawai 2010]
Temperature optimum in Desulfotalea psychrophila: 30 °C (activity assay) [Sawai 2010]
Cloning in Desulfotalea psychrophila: into the vector pET3a for expression in Escherichia coli BL21DE3 cells [Sawai 2010]
Purification in Desulfotalea psychrophila: using a TALON metal affinity resin and a Superdex 200 column [Sawai 2010]
Names used in Desulfotalea psychrophila: diguanylate cyclase [Sawai 2010]; HemDGC [Sawai 2010]; heme-containing diguanylate cyclase [Sawai 2010]

Protein in Shewanella woodyi: bi-functional enzyme with cyclase and phosphodiesterase functions [Liu 2010]
Substrates and products in Shewanella woodyi: GTP -> cyclic di-3',5'-guanylate + diphosphate (SwDGC has both cyclase and phosphodiesterase activities. Peaks for c-di-GMP and pGpG (5'-phosphoguanylyl-(3',5')-guanosine) appear within several min of reaction) [Liu 2010]
Metals and ions in Shewanella woodyi: Mg2+ [Liu 2010]
Function in Shewanella woodyi: physiological function (SwDGC is capable of affecting extracellular polysaccharide matrix production, presumably by altering intracellular c-di-GMP levels) [Liu 2010]
Variants in Shewanella woodyi: D287A/E288A (mutant has no cyclase activity) [Liu 2010]; E415A (mutant has cyclase activity but no phosphodiesterase activity) [Liu 2010]
pH optimum in Shewanella woodyi: 7.5 (assay at) [Liu 2010]
Temperature optimum in Shewanella woodyi: 37 °C (assay at) [Liu 2010]
Cloning in Shewanella woodyi: expressed in Escherichia coli as a His-tagged fusion protein [Liu 2010]
Purification in Shewanella woodyi: using Ni-NTA chromatography [Liu 2010]
Names used in Shewanella woodyi: diguanylate cyclase [Liu 2010]; SwDGC (SwDGC has both cyclase and phosphodiesterase functions) [Liu 2010]; Swoo_2750 [Liu 2010]

Protein in Borreliella burgdorferi: studied in [Ryjenkov 2005, Kostick 2011]
Substrates and products in Borreliella burgdorferi: GTP -> cyclic di-3',5'-guanylate + diphosphate [Ryjenkov 2005]
Function in Borreliella burgdorferi: malfunction (Borrelia burgdorferi strains that lack Rrp1 or that constitutively produce elevated levels of Rrp1 are generated and analyzed for their ability to infect and transit between mice and Ixodes ticks. Rrp1, and by extension, c-di-GMP, are not required for murine infection, but are required for the successful establishment of a productive population of Borrelia burgdorferi in ticks) [Kostick 2011]
Post-translational modification in Borreliella burgdorferi: phosphoprotein (phosphorylation is required for catalytic activity) [Ryjenkov 2005]
Subunits in Borreliella burgdorferi: the GGDEF domain is sufficient to encode catalytic activity, which is highly regulated by the adjacent sensory protein domain [Ryjenkov 2005]
Cloning in Borreliella burgdorferi: overexpressed as an amino-terminal MBP fusion in Escherichia coli [Ryjenkov 2005]
Purification in Borreliella burgdorferi: recombinant protein [Ryjenkov 2005]
Names used in Borreliella burgdorferi: Rrp1 [Ryjenkov 2005, Kostick 2011]; diguanylate cyclase [Kostick 2011]

Protein in Anabaena sp.: strain PCC 7120 [Neunuebel 2008]
Substrates and products in Anabaena sp.: GTP + GTP -> cyclic di-3',5'-guanylate + diphosphate + diphosphate (pH 8, 60 min, 25°C, 10 mM MgCl2; product: reaction stop by 0.083 mM EDTA) [Neunuebel 2008]
Source tissue in Anabaena sp.: heterocyst (heterocyst differentiation pathway (upstream of HetR), decreased heterocyst frequency and block of heterocyst differentiation within 4 days in mutant strain depleted for all2874 gene and grown in absence of source of combined nitrogen) [Neunuebel 2008]; vegetative cell [Neunuebel 2008]
Cloning in Anabaena sp.: 630-bp internal fragment from bacterial DNA in suicide plasmid pRL277 for construction of suicide plasmid pAM4108 and generation of mutant strains by homologous recombination, complete ORF in pAM2770 for generation of pAM4114 for complementation studies, complete ORF in pEZ-30b(+) (pAM4097) for expression with C-terminal hexa-His-tag in Escherichia coli BL21(DE3) [Neunuebel 2008]
Purification in Anabaena sp.: from bacterial lysate by metal affinity chromatography using HisTrap HP column and FPLC (elution: linear imidazole gradient) and dialysis [Neunuebel 2008]
Names used in Anabaena sp.: ALL2874 [Neunuebel 2008]; ALL2874 (encoded by gene all2874) [Neunuebel 2008]; diguanylate cyclase [Neunuebel 2008]

Protein in Anaplasma phagocytophilum: pleD (Q2GKF8) [Lai 2009]
Natural substrates and products in Anaplasma phagocytophilum: GTP -> diphosphate + cyclic di-3',5'-guanylate [Lai 2009]
Molecular weight in Anaplasma phagocytophilum: 52000 Da (theoretical) [Lai 2009]; 52000 Da (native Anaplasma phagocytophilum PleD, determined by SDS-PAGE and Western Blot analysis) [Lai 2009]; 56000 Da (recombinant PleD, determined by SDS-PAGE and Western Blot analysis) [Lai 2009]
Cloning in Anaplasma phagocytophilum: into the vector pET-33b+ for expression in Escherichia coli BL21DE3 cells [Lai 2009]
Purification in Anaplasma phagocytophilum: using a His-Select cartridge [Lai 2009]
Names used in Anaplasma phagocytophilum: diguanylate cyclase [Lai 2009]; PleD [Lai 2009]

Protein in Thermosynechococcus vestitus: tlr0924 (Q8DKD5) [Enomoto 2014]
Substrates and products in Thermosynechococcus vestitus: 2 GTP -> 2 diphosphate + cyclic di-3',5'-guanylate (product: conversion is enhanced under blue light irradiation, with 38fold difference between the blue and green light-induced activities) [Enomoto 2014]; no substrate: ATP [Enomoto 2014]
Metals and ions in Thermosynechococcus vestitus: Mg2+ (required for diguanylate cyclase activity, Kd value 10.5 mM) [Enomoto 2014]
Function in Thermosynechococcus vestitus: physiological function (the protein reversibly photoconverts between blue- and green-absorbing forms, and has diguanylate cyclase activity, which is enhanced 38fold by blue light compared with green light. The protein's relatively low affinity for Mg2+, which is essential for diguanylate cyclase activity, suggests thatMg2might also regulate cyclic-di-GMP signaling. Blue light irradiation under low temperature is responsible for Thermosynechococcus vulcanus cell aggregation, which is abolished when gene Tlr0924 is disrupted) [Enomoto 2014]
Subunits in Thermosynechococcus vestitus: protein contains a GGDEFdomain [Enomoto 2014]
Cloning in Thermosynechococcus vestitus: expression in a cyanobacterial system [Enomoto 2014]
Names used in Thermosynechococcus vestitus: SesA [Enomoto 2014]; Tlr0924 [Enomoto 2014]

Protein in Aliivibrio fischeri: studied in [O'Shea 2006]
Natural substrates and products in Aliivibrio fischeri: MifA and MifB proteins act posttranscriptionally on flagellation [O'Shea 2006]
Substrates and products in Aliivibrio fischeri: GTP -> cyclic di-3',5'-guanylate + diphosphate [O'Shea 2006]
Localisation in Aliivibrio fischeri: membrane (both MifA and MifB are membrane-associated) [O'Shea 2006]
Variants in Aliivibrio fischeri: enzyme disruption mutants of MifA or MifB show increased flagellin levels, while mutlicopy expression decreases them [O'Shea 2006]
Cloning in Aliivibrio fischeri: expression of MifA or MifB by medium-copy plasmids inhibits motility of Vibrio fischeri. Expression by multicopy plasmids induces further phenotypes correlated with diguanylate cyclase activity such as cellulose biosynthesis and biofilm formation. High-copy expression in Escherichia coli [O'Shea 2006]
Names used in Aliivibrio fischeri: MifA [O'Shea 2006]; MifB [O'Shea 2006]

References:
[Ryjenkov 2005] Ryjenkov, D.A.; Tarutina, M.; Moskvin, O.V.; Gomelsky, M. Cyclic diguanylate is a ubiquitous signaling molecule in bacteria: insights into biochemistry of the GGDEF protein domain (2005), J. Bacteriol., 187, 1792-1798.
[O'Shea 2006] O'Shea, T.M.; Klein, A.H.; Geszvain, K.; Wolfe, A.J.; Visick, K.L. Diguanylate cyclases control magnesium-dependent motility of Vibrio fischeri (2006), J. Bacteriol., 188, 8196-8205.
[Neunuebel 2008] Neunuebel, M.R.; Golden, J.W. The Anabaena sp. strain PCC 7120 gene all2874 encodes a diguanylate cyclase and is required for normal heterocyst development under high-light growth conditions (2008), J. Bacteriol., 190, 6829-6836.
[Sawai 2010] Sawai, H.; Yoshioka, S.; Uchida, T.; Hyodo, M.; Hayakawa, Y.; Ishimori, K.; Aono, S. Molecular oxygen regulates the enzymatic activity of a heme-containing diguanylate cyclase (HemDGC) for the synthesis of cyclic di-GMP (2010), Biochim. Biophys. Acta, 1804, 166-172.
[Lai 2009] Lai, T.H.; Kumagai, Y.; Hyodo, M.; Hayakawa, Y.; Rikihisa, Y. The Anaplasma phagocytophilum PleC histidine kinase and PleD diguanylate cyclase two-component system and role of cyclic Di-GMP in host cell infection (2009), J. Bacteriol., 191, 693-700.
[Liu 2010] Liu, N.; Pak, T.; Boon, E.M. Characterization of a diguanylate cyclase from Shewanella woodyi with cyclase and phosphodiesterase activities (2010), Mol. Biosyst., 6, 1561-1564.
[Kostick 2011] Kostick, J.L.; Szkotnicki, L.T.; Rogers, E.A.; Bocci, P.; Raffaelli, N.; Marconi, R.T. The diguanylate cyclase, Rrp1, regulates critical steps in the enzootic cycle of the Lyme disease spirochetes (2011), Mol. Microbiol., 81, 219-231.
[Enomoto 2014] Enomoto, G.; Nomura, R.; Shimada, T.; Ni-Ni-Win, T.; Narikawa, R.; Ikeuchi, M. Cyanobacteriochrome SesA is a diguanylate cyclase that induces cell aggregation in Thermosynechococcus (2014), J. Biol. Chem., 289, 24801-24809.
[Oliveira 2015] Oliveira, M.C.; Teixeira, R.D.; Andrade, M.O.; Pinheiro, G.M.; Ramos, C.H.; Farah, C.S. Cooperative substrate binding by a diguanylate cyclase (2015), J. Mol. Biol., 427, 415-432.
[Dahlstrom 2017] Dahlstrom, K.M.; O'Toole, G.A. A symphony of cyclases specificity in diguanylate cyclase signaling (2017), Annu. Rev. Microbiol., 71, 179-195 .
[Cho 2020] Cho, K.H.; Tryon, R.G.; Kim, J.H. Screening for diguanylate cyclase (DGC) inhibitors mitigating bacterial biofilm formation (2020), Front. Chem., 8, 264 .
[da Costa Vasconcelos 2017] da Costa Vasconcelos, F.N.; Maciel, N.K.; Favaro, D.C.; de Oliveira, L.C.; Barbosa, A.S.; Salinas, R.K.; de Souza, R.F.; Farah, C.S.; Guzzo, C.R. Structural and enzymatic characterization of a cAMP-dependent diguanylate cyclase from pathogenic Leptospira species (2017), J. Mol. Biol., 429, 2337-2352 .
[Wan 2017] Wan, X.; Saito, J.; Newhouse, J.; Hou, S.; Alam, M. The importance of conserved amino acids in heme-based globin-coupled diguanylate cyclases (2017), PLoS ONE, 12, e0182782 .
[Kuang 2019] Kuang, S.; Yuan, Y.; Wu, Z.; Peng, R. Expression, purification and characterization of diguanylate cyclase from Rhodococcus ruber (2019), Protein Expr. Purif., 163, 105441 .